Signalling pathways that regulate Candida albicansCHS gene expression
Chitin synthesis and fungal pathogenesis. Megan D Lenardon, et al. Curr Opin Microbiol. 2010 Aug;13(4):416-423. PMC2923753, F2

Signalling pathways that regulate Candida albicansCHS gene expression. The HOG, PKC and the Ca2+/calcineurin signalling pathways regulate chitin synthesis and CHS gene expression []. The Rlm1 transcription factor downstream of the PKC MAP kinase cascade controls the expression of a number of cell wall related genes in S. cerevisiae. Putative Rlm1 binding motifs (red boxes) in the promoters of CaCHS2 and CaCHS8 contribute to their cell wall stress-activated regulation []. Activation of the calcineurin pathway results in de-phosphorylation of the CaCrz1 transcription factor. CaCrz1 then moves to the nucleus and induces expression of genes with CDREs (calcium-dependent response elements) within their promoter sequences. C. albicans has significant re-wiring of signalling pathways compared to S. cerevisiae, for example, the role of the CaSko1 transcription factor in response to caspofungin is independent of the CaHog1 MAP kinase but involves the CaPsk1 PAS kinase []. Potential CDREs and Sko1 binding sites identified in silico upstream of CaCHS2 and CaCHS8 (grey boxes) were not required for regulation of gene expression []. Sequences in the first 347 bp and 125 bp of the CaCHS2 and CaCHS8 promoters governed expression through these three signalling pathways [].

Candidate Homo sapiens genes, from OCR of the figure and alias matching: MID2, MID1, CNA1
